Organism: Homo sapiens

Complexes listed under this subunit:
[this subunit] x2 [PDB; PDB:2rg8, PDB:3eij]

Subunit: PDCD4